Regulon: Glycine regulon
Organism: Shewanella woodyi ATCC 51908
Source: RegPrecise 3
Regulator type: RNA regulatory element
Size: 1 genes in 1 operons
Method: comparative genomics reconstruction; positions are relative to the first gene's start codon
Biological process: Glycine metabolism
Effector: Glycine
Regulator family: RF00504
Regulog: Glycine - Shewanellaceae

Regulated operons:
Operon glyP
  Element: GATGAAGGTAGCAGG... at -444 (score 35.8); GCCTCTGGAGAGACT... at -320 (score 53.2)
  glyP (Swoo_3785): Sodium/glycine symporter GlyP
